Slc25a48 (MGI:MGI:2145373)
GO-CAM causal activity model. Organism: Mus musculus.

Other statements:
- Slc25a48 (located in mitochondrion) [PMID 18614015]